Class: enzyme

Members:
1. phosphoribosylglycinamide formyltransferase, phosphoribosylglycinamide synthetase, phosphoribosylaminoimidazole synthetase: GART (phosphoribosylglycinamide formyltransferase, phosphoribosylglycinamide synthetase, phosphoribosylaminoimidazole synthetase)

Target family: Hydroxymethyl-, formyl- and related transferases